Organism: Mannheimia succiniciproducens (strain KCTC 0769BP / MBEL55E)

Sub-pathway: D-ribose 5-phosphate from D-ribulose 5-phosphate (non-oxidative stage)
Step 1 of 1: Ribose-5-phosphate isomerase A, gene rpiA (MS1744), UniProt Q65RQ9, EC 5.3.1.6
  aldehydo-D-ribose 5-phosphate = D-ribulose 5-phosphate [RHEA:14657]
  Function: Catalyzes the reversible conversion of ribose-5-phosphate to ribulose 5-phosphate.
  Evidence for the pathway: by sequence model

Sub-pathway: D-glyceraldehyde 3-phosphate and beta-D-fructose 6-phosphate from D-ribose 5-phosphate and D-xylulose 5-phosphate (non-oxidative stage)
Step 2 of 3: Transaldolase, gene tal (MS2355), UniProt Q65PZ8, EC 2.2.1.2
  D-sedoheptulose 7-phosphate + D-glyceraldehyde 3-phosphate = D-erythrose 4-phosphate + beta-D-fructose 6-phosphate [RHEA:17053]
  Location: Cytoplasm
  Function: Transaldolase involved in the non-oxidative phase in the pentose phosphate pathway. Catalyzes the reversible conversion of sedoheptulose-7-phosphate and D-glyceraldehyde 3-phosphate into erythrose-4-phosphate and beta-D-fructose 6-phosphate. Transaldolase is important for the balance of metabolites in the pentose-phosphate pathway.
  Evidence for the pathway: by sequence model

Pathway: pentose phosphate pathway (carbohydrate degradation) in Mannheimia succiniciproducens (strain KCTC 0769BP / MBEL55E).
